Tetradecenoyl-CoA (cpd15295) in ModelSEED biochemistry

formula C35H57N7O17P3S, charge -3, mass 972.0

Synonyms: Tetradecenoyl-CoA (n-C14:1CoA)

BiGG tdecoa

Formed in:
- ATP [inside] + CoA [inside] + H+ [inside] + tetradecenoate [outside] <=> PPi [inside] + AMP [inside] + Tetradecenoyl-CoA [inside] (rxn08451, EC 6.2.1.3)
- ATP + CoA + H+ + tetradecenoate <=> PPi + AMP + Tetradecenoyl-CoA (rxn09451)
- NADPH + O2 + 2 H+ + Myristoyl-CoA <=> 2 H2O + NADP + Tetradecenoyl-CoA (rxn09460)
- H2O [inside] + ATP [inside] + Tetradecenoyl-CoA [outside] => ADP [inside] + Phosphate [inside] + H+ [inside] + Tetradecenoyl-CoA [inside] (rxn09851)
Consumed in:
- H2O + Tetradecenoyl-CoA <=> CoA + 2 H+ + tetradecenoate (rxn08442)
- Tetradecenoyl-CoA <=> H+ + (2E)-Tetradecenoyl-CoA (rxn09288, EC 5.3.3.8)
- 6 H2O + 6 NAD + 5 O2 + 6 CoA + Tetradecenoyl-CoA <=> 6 NADH + 7 Acetyl-CoA + 5 H2O2 + 7 H+ (rxn09471)
- 6 H2O + 6 NAD + NADPH + 6 O2 + 6 CoA + Tetradecenoyl-CoA <=> 6 NADH + NADP + 7 Acetyl-CoA + 6 H2O2 + 6 H+ (rxn09472)